L-lysine biosynthesis via DAP pathway in Burkholderia pseudomallei (strain 1710b)

Class: Amino-acid biosynthesis

Sub-pathway: (S)-tetrahydrodipicolinate from L-aspartate
Step 4 of 4: 4-hydroxy-tetrahydrodipicolinate reductase, gene dapB (BURPS1710b_3455), UniProt Q3JNM7, EC 1.17.1.8
  (S)-2,3,4,5-tetrahydrodipicolinate + NAD(+) + H2O = (2S,4S)-4-hydroxy-2,3,4,5-tetrahydrodipicolinate + NADH + H(+) [RHEA:35323]
  (S)-2,3,4,5-tetrahydrodipicolinate + NADP(+) + H2O = (2S,4S)-4-hydroxy-2,3,4,5-tetrahydrodipicolinate + NADPH + H(+) [RHEA:35331]
  Location: Cytoplasm
  Function: Catalyzes the conversion of 4-hydroxy-tetrahydrodipicolinate (HTPA) to tetrahydrodipicolinate.
  Evidence for the pathway: by sequence model

Sub-pathway: LL-2,6-diaminopimelate from (S)-tetrahydrodipicolinate (succinylase route)
Step 3 of 3: Succinyl-diaminopimelate desuccinylase, gene dapE (BURPS1710b_2596), UniProt Q3JR15, EC 3.5.1.18
  N-succinyl-(2S,6S)-2,6-diaminopimelate + H2O = (2S,6S)-2,6-diaminopimelate + succinate [RHEA:22608]
  Cofactors: Zn(2+), Co(2+)
  Evidence for the pathway: by sequence model
